Published model iAN840m: Transport
Organism: an organism that the file does not name
78 reactions and 156 genes.
The model file names no subsystems; reactions are grouped by the subsystem or pathway that their identifiers have in BiGG, VMH, KEGG or MetaCyc, so a group may be only a fragment of its pathway.

reaction | equation | compartment | EC | gene rule | PMID
ACGApts: N Acetyl D glucosamine transport via PEP:Pyr PTS | N Acetyl D glucosamine [extra_organism] + Phosphoenolpyruvate_C3H2O6P [cytosol] => N Acetyl D glucosamine 6 phosphate [cytosol] + Pyruvate_C3H3O3 [cytosol] | several | - | nagE and ptsH and ptsI | -
ALAabc: L alanine transport via ABC system | L Alanine [extra_organism] + ATP_C10H12N5O13P3 [cytosol] + H2O_H2O [cytosol] => ADP_C10H12N5O10P2 [cytosol] + L Alanine [cytosol] + H_H [cytosol] + Phosphate_HO4P [cytosol] | several | - | (livF and livG and livH and livK2 and livM and livK1 and livM2 and livG1 and livF1) or (livF and livG and livH and livK2 and livM1 and livK1 and livM2 and livG1 and livF1) | -
ASNt2r: L asparagine reversible transport via proton symport | L Asparagine [extra_organism] + H_H [extra_organism] <=> L Asparagine [cytosol] + H_H [cytosol] | several | - | ansP3 or ansP2 | -
DALAt2r: D alanine transport via proton symport | D Alanine [extra_organism] + H_H [extra_organism] <=> D Alanine [cytosol] + H_H [cytosol] | several | - | ansP3 or cycA | -
GALURt2r: D galacturonate transport via proton symport, reversible | D Galacturonate [extra_organism] + H_H [extra_organism] <=> D Galacturonate [cytosol] + H_H [cytosol] | several | - | exuT1 or exuT2 | -
GLCNt2r: D gluconate transport via proton symport, reversible | D Gluconate [extra_organism] + H_H [extra_organism] <=> D Gluconate [cytosol] + H_H [cytosol] | several | - | gntT1 | -
GLCURt2r: D glucuronate transport via proton symport, reversible | D Glucuronate [extra_organism] + H_H [extra_organism] <=> D Glucuronate [cytosol] + H_H [cytosol] | several | - | exuT1 or exuT2 | -
GLUt2r: L glutamate transport via proton symport, reversible | L Glutamate [extra_organism] + H_H [extra_organism] <=> L Glutamate [cytosol] + H_H [cytosol] | several | - | gltP | -
GLYBt2r: Glycine betaine transport via proton symport, reversible | Glycine betaine [extra_organism] + H_H [extra_organism] <=> Glycine betaine [cytosol] + H_H [cytosol] | several | - | betT2 | -
HISt2r: L histidine reversible transport via proton symport | H_H [extra_organism] + L Histidine [extra_organism] <=> H_H [cytosol] + L Histidine [cytosol] | several | - | ansP3 | -
ILEt2r: L isoleucine reversible transport via proton symport | H_H [extra_organism] + L Isoleucine [extra_organism] <=> H_H [cytosol] + L Isoleucine [cytosol] | several | - | brnQ | -
LEUt2r: L leucine reversible transport via proton symport | H_H [extra_organism] + L Leucine [extra_organism] <=> H_H [cytosol] + L Leucine [cytosol] | several | - | brnQ | -
NO2t2r: nitrite transport in via proton symport, reversible | H_H [extra_organism] + Nitrite_NO2 [extra_organism] <=> H_H [cytosol] + Nitrite_NO2 [cytosol] | several | - | nirC | -
PHEt2r: L phenylalanine reversible transport via proton symport | H_H [extra_organism] + L Phenylalanine [extra_organism] <=> H_H [cytosol] + L Phenylalanine [cytosol] | several | - | aroP1 or aroP2 or aroP3 | -
SERt2r: L serine reversible transport via proton symport | H_H [extra_organism] + L Serine [extra_organism] <=> H_H [cytosol] + L Serine [cytosol] | several | - | ansP3 | -
SUCCt2b: Succinate efflux via proton symport | H_H [cytosol] + Succinate_C4H4O4 [cytosol] => H_H [extra_organism] + Succinate_C4H4O4 [extra_organism] | several | - | dcuA | -
ADNt2: adenosine transport in via proton symport | Adenosine_C10H13N5O4 [extra_organism] + H_H [extra_organism] => Adenosine_C10H13N5O4 [cytosol] + H_H [cytosol] | several | - | nupC1 or nupC2 | -
THRt2r: L threonine reversible transport via proton symport | H_H [extra_organism] + L Threonine [extra_organism] <=> H_H [cytosol] + L Threonine [cytosol] | several | - | ansP3 | -
TRPt2r: L tryptophan reversible transport via proton symport | H_H [extra_organism] + L Tryptophan [extra_organism] <=> H_H [cytosol] + L Tryptophan [cytosol] | several | - | aroP1 or aroP2 or aroP3 or mtr | -
TYRt2r: L tyrosine reversible transport via proton symport | H_H [extra_organism] + L Tyrosine [extra_organism] <=> H_H [cytosol] + L Tyrosine [cytosol] | several | - | aroP1 or aroP2 or aroP3 or tyrP | -
VALt2r: L valine reversible transport via proton symport | H_H [extra_organism] + L Valine [extra_organism] <=> H_H [cytosol] + L Valine [cytosol] | several | - | brnQ | -
CSNt2: cytosine transport in via proton symport | Cytosine_C4H5N3O [extra_organism] + H_H [extra_organism] => Cytosine_C4H5N3O [cytosol] + H_H [cytosol] | several | - | fUI1 | -
CYTDt2: cytidine transport in via proton symport | Cytidine_C9H13N3O5 [extra_organism] + H_H [extra_organism] => Cytidine_C9H13N3O5 [cytosol] + H_H [cytosol] | several | - | nupC1 or nupC2 | -
HDCAt2: Hexadecanoate transport via proton symport | H_H [extra_organism] + Hexadecanoate n C160 [extra_organism] => H_H [cytosol] + Hexadecanoate n C160 [cytosol] | several | - | fadL | -
NAt3_1_5: sodium proton antiporter (H:NA is 1.5) | 3 H_H [extra_organism] + 2 Sodium_Na [cytosol] => 3 H_H [cytosol] + 2 Sodium_Na [extra_organism] | several | - | nhaB | -
GLUt4: Na+/glutamate_symport | L Glutamate [extra_organism] + Sodium_Na [extra_organism] => L Glutamate [cytosol] + Sodium_Na [cytosol] | several | - | gltS | -
NAt3_2: sodium proton antiporter (H:NA is 2) | 2 H_H [extra_organism] + Sodium_Na [cytosol] => 2 H_H [cytosol] + Sodium_Na [extra_organism] | several | - | nhaA | -
OCDCAt2: Octadecanoate transport via proton symport | H_H [extra_organism] + octadecanoate n C180 [extra_organism] => H_H [cytosol] + octadecanoate n C180 [cytosol] | several | - | fadL | -
THMDt2: thymidine transport in via proton symport | H_H [extra_organism] + Thymidine_C10H14N2O5 [extra_organism] => H_H [cytosol] + Thymidine_C10H14N2O5 [cytosol] | several | - | nupC1 or nupC2 | -
TTDCAt2: Tetradecanoate transport via proton symport | H_H [extra_organism] + tetradecanoate n C140 [extra_organism] => H_H [cytosol] + tetradecanoate n C140 [cytosol] | several | - | fadL | -
URAt2: uracil transport in via proton symport | H_H [extra_organism] + Uracil_C4H4N2O2 [extra_organism] => H_H [cytosol] + Uracil_C4H4N2O2 [cytosol] | several | - | YP3918 or YP4014 | -
XANt2: xanthine transport in via proton symport | H_H [extra_organism] + Xanthine_C5H4N4O2 [extra_organism] => H_H [cytosol] + Xanthine_C5H4N4O2 [cytosol] | several | - | YP3918 or YP4014 | -
ARBabc: L arabinose transport via ABC system | L Arabinose [extra_organism] + ATP_C10H12N5O13P3 [cytosol] + H2O_H2O [cytosol] => ADP_C10H12N5O10P2 [cytosol] + L Arabinose [cytosol] + H_H [cytosol] + Phosphate_HO4P [cytosol] | several | 3.6.3.17 | araF and araG and araH and rbsD1 | - Closed in the default model.
ASPabc: L aspartate transport via ABC system | L Aspartate [extra_organism] + ATP_C10H12N5O13P3 [cytosol] + H2O_H2O [cytosol] => ADP_C10H12N5O10P2 [cytosol] + L Aspartate [cytosol] + H_H [cytosol] + Phosphate_HO4P [cytosol] | several | 3.6.3.21 | glnH1 and gltJ1 and gltK and gltL | -
CELB: Cellobiose transport via PEP:Pyr PTS | Cellobiose_C12H22O11 [extra_organism] + Phosphoenolpyruvate_C3H2O6P [cytosol] => 6 Phospho beta D glucosyl 1 4 D glucose [cytosol] + Pyruvate_C3H3O3 [cytosol] | several | - | celA and celB and celC and ptsH and ptsI | -
CHLabc: choline transport via ABC system | ATP_C10H12N5O13P3 [cytosol] + Choline_C5H14NO [extra_organism] + H2O_H2O [cytosol] => ADP_C10H12N5O10P2 [cytosol] + Choline_C5H14NO [cytosol] + H_H [cytosol] + Phosphate_HO4P [cytosol] | several | - | proV2 and proW3 and proX | -
CYSabc: L cysteine transport via ABC system | ATP_C10H12N5O13P3 [cytosol] + L Cysteine [extra_organism] + H2O_H2O [cytosol] => ADP_C10H12N5O10P2 [cytosol] + L Cysteine [cytosol] + H_H [cytosol] + Phosphate_HO4P [cytosol] | several | 3.6.3.21 | artM4 and fliY and glnQ2 | -
DHAt: Dihydroxyacetone transport via facilitated diffusion | Dihydroxyacetone_C3H6O3 [extra_organism] <=> Dihydroxyacetone_C3H6O3 [cytosol] | several | - | gapfilled | -
FE2abc: iron (II) transport via ABC system | ATP_C10H12N5O13P3 [cytosol] + Fe2_Fe [extra_organism] + H2O_H2O [cytosol] => ADP_C10H12N5O10P2 [cytosol] + Fe2_Fe [cytosol] + H_H [cytosol] + Phosphate_HO4P [cytosol] | several | - | (yfeA and yfeB and yfeC) or (yfeA and yfeB and yfeD) | -
FRUpts: D fructose transport via PEP:Pyr PTS | D Fructose [extra_organism] + Phosphoenolpyruvate_C3H2O6P [cytosol] => D Fructose 1 phosphate [cytosol] + Pyruvate_C3H3O3 [cytosol] | several | - | (fruA and fruB and ptsA) or (fruA and fruB and ptsI) | -
GALabc: D galactose transport via ABC system | ATP_C10H12N5O13P3 [cytosol] + D Galactose [extra_organism] + H2O_H2O [cytosol] => ADP_C10H12N5O10P2 [cytosol] + D Galactose [cytosol] + H_H [cytosol] + Phosphate_HO4P [cytosol] | several | 3.6.3.17 | mglA4 and mglB and mglC | -
GLCpts: D glucose transport via PEP:Pyr PTS | D Glucose [extra_organism] + Phosphoenolpyruvate_C3H2O6P [cytosol] => D Glucose 6 phosphate [cytosol] + Pyruvate_C3H3O3 [cytosol] | several | - | crr and ptsG and ptsH and ptsI | -
GLNabc: L glutamine transport via ABC system | ATP_C10H12N5O13P3 [cytosol] + L Glutamine [extra_organism] + H2O_H2O [cytosol] => ADP_C10H12N5O10P2 [cytosol] + L Glutamine [cytosol] + H_H [cytosol] + Phosphate_HO4P [cytosol] | several | 3.6.3.21 | glnH and glnP and glnQ | -
GLUabc: L glutamate transport via ABC system | ATP_C10H12N5O13P3 [cytosol] + L Glutamate [extra_organism] + H2O_H2O [cytosol] => ADP_C10H12N5O10P2 [cytosol] + L Glutamate [cytosol] + H_H [cytosol] + Phosphate_HO4P [cytosol] | several | 3.6.3.21 | glnH1 and gltJ1 and gltK and gltL | -
GLYBabc: Glycine betaine transport via ABC system | ATP_C10H12N5O13P3 [cytosol] + Glycine betaine [extra_organism] + H2O_H2O [cytosol] => ADP_C10H12N5O10P2 [cytosol] + Glycine betaine [cytosol] + H_H [cytosol] + Phosphate_HO4P [cytosol] | several | - | proV2 and proW3 and proX | -
GLYC3Pabc: sn Glycerol 3 phosphate transport via ABC system | ATP_C10H12N5O13P3 [cytosol] + Glycerol 3 phosphate [extra_organism] + H2O_H2O [cytosol] => ADP_C10H12N5O10P2 [cytosol] + Glycerol 3 phosphate [cytosol] + H_H [cytosol] + Phosphate_HO4P [cytosol] | several | 3.6.3.20 | ugpA and ugpB5 and ugpC and ugpE | -
HISabc: L histidine transport via ABC system | ATP_C10H12N5O13P3 [cytosol] + H2O_H2O [cytosol] + L Histidine [extra_organism] => ADP_C10H12N5O10P2 [cytosol] + H_H [cytosol] + L Histidine [cytosol] + Phosphate_HO4P [cytosol] | several | 3.6.3.21 | hisJ and hisM and hisP and hisQ | -
ILEabc: L isoleucine transport via ABC system | ATP_C10H12N5O13P3 [cytosol] + H2O_H2O [cytosol] + L Isoleucine [extra_organism] => ADP_C10H12N5O10P2 [cytosol] + H_H [cytosol] + L Isoleucine [cytosol] + Phosphate_HO4P [cytosol] | several | - | (livF and livG and livH and livK2 and livM and livK1 and livM2 and livG1 and livF1) or (livF and livG and livH and livK2 and livM1 and livK1 and livM2 and livG1 and livF1) | -
Kabc: Potassium ABC transporter | ATP_C10H12N5O13P3 [cytosol] + H2O_H2O [cytosol] + potassium_K [extra_organism] => ADP_C10H12N5O10P2 [cytosol] + H_H [cytosol] + potassium_K [cytosol] + Phosphate_HO4P [cytosol] | several | 3.6.3.10, 3.6.3.12 | kdpA and kdpB and kdpC and kdpD1 and kdpE | -
LEUabc: L leucine transport via ABC system | ATP_C10H12N5O13P3 [cytosol] + H2O_H2O [cytosol] + L Leucine [extra_organism] => ADP_C10H12N5O10P2 [cytosol] + H_H [cytosol] + L Leucine [cytosol] + Phosphate_HO4P [cytosol] | several | - | (livF and livG and livH and livK2 and livM and livK1 and livM2 and livG1 and livF1) or (livF and livG and livH and livK2 and livM1 and livK1 and livM2 and livG1 and livF1) | -
LIKEx21: oligogalacturonates_transport | 4 4 Deoxy alpha D gluc 4 enuronosyl D galacturonate [extra_organism] + ATP_C10H12N5O13P3 [cytosol] => 4 4 Deoxy alpha D gluc 4 enuronosyl D galacturonate [cytosol] + ADP_C10H12N5O10P2 [cytosol] | several | - | gapfilled | -
LIKEx26: 5mtr_export | 5 Methylthio D ribose [cytosol] => 5 Methylthio D ribose [extra_organism] | several | - | gapfilled | -
LIKEx27: Yersiniabactin_transport | Yersiniabactin_C21H26N3O4S3 [cytosol] => Yersiniabactin_C21H26N3O4S3 [extra_organism] | several | - | gapfilled | -
LIKEx29: Yersiniabactin Iron import | Yersiniabactin Fe complex [extra_organism] => Yersiniabactin Fe complex [cytosol] | several | - | gapfilled | -
MALTHXabc: maltohexaose transport via ABC system | ATP_C10H12N5O13P3 [cytosol] + H2O_H2O [cytosol] + Maltohexaose_C36H62O31 [extra_organism] => ADP_C10H12N5O10P2 [cytosol] + H_H [cytosol] + Maltohexaose_C36H62O31 [cytosol] + Phosphate_HO4P [cytosol] | several | - | (YP3554 and malE2 and malF7 and malG7 and malF and malG and malK2) or (YP3554 and malE2 and malF7 and malE and malF and malG and malK2) | -
MALTTRabc: Maltotriose transport via ABC system | ATP_C10H12N5O13P3 [cytosol] + H2O_H2O [cytosol] + Maltotriose_C18H32O16 [extra_organism] => ADP_C10H12N5O10P2 [cytosol] + H_H [cytosol] + Maltotriose_C18H32O16 [cytosol] + Phosphate_HO4P [cytosol] | several | 3.6.3 | (YP3554 and malE2 and malF7 and malG7 and malF and malG and malK2) or (YP3554 and malE2 and malF7 and malE and malF and malG and malK2) | -
MALTabc: maltose transport via ABC system | ATP_C10H12N5O13P3 [cytosol] + H2O_H2O [cytosol] + Maltose_C12H22O11 [extra_organism] => ADP_C10H12N5O10P2 [cytosol] + H_H [cytosol] + Maltose_C12H22O11 [cytosol] + Phosphate_HO4P [cytosol] | several | 3.6.3.19 | (YP3554 and malE2 and malF7 and malG7 and malF and malG and malK2) or (YP3554 and malE2 and malF7 and malE and malF and malG and malK2) | -
MANpts: D mannose transport via PEP:Pyr PTS | D Mannose [extra_organism] + Phosphoenolpyruvate_C3H2O6P [cytosol] => D Mannose 6 phosphate [cytosol] + Pyruvate_C3H3O3 [cytosol] | several | - | manX1 and manY and manZ and ptsH and ptsI | -
METDabc: D methionine transport via ABC system | ATP_C10H12N5O13P3 [cytosol] + H2O_H2O [cytosol] + D Methionine [extra_organism] => ADP_C10H12N5O10P2 [cytosol] + H_H [cytosol] + D Methionine [cytosol] + Phosphate_HO4P [cytosol] | several | - | YP2777 and metN and metQ | -
METabc: L methionine transport via ABC system | ATP_C10H12N5O13P3 [cytosol] + H2O_H2O [cytosol] + L Methionine [extra_organism] => ADP_C10H12N5O10P2 [cytosol] + H_H [cytosol] + L Methionine [cytosol] + Phosphate_HO4P [cytosol] | several | - | YP2777 and metN and metQ | -
MNLpts: mannitol transport via PEP:Pyr PTS | D Mannitol [extra_organism] + Phosphoenolpyruvate_C3H2O6P [cytosol] => D Mannitol 1 phosphate [cytosol] + Pyruvate_C3H3O3 [cytosol] | several | - | mtlA and ptsH and ptsI | -
NH3t: ammonia reversible transport | Ammonium_H4N [extra_organism] <=> Ammonium_H4N [cytosol] | several | - | gapfilled | -
PIabc: phosphate transport via ABC system | ATP_C10H12N5O13P3 [cytosol] + H2O_H2O [cytosol] + Phosphate_HO4P [extra_organism] => ADP_C10H12N5O10P2 [cytosol] + H_H [cytosol] + 2 Phosphate_HO4P [cytosol] | several | 3.6.3.27 | pstA and pstB1 and pstC and pstS1 | -
PROabc: L proline transport via ABC system | ATP_C10H12N5O13P3 [cytosol] + H2O_H2O [cytosol] + L Proline [extra_organism] => ADP_C10H12N5O10P2 [cytosol] + H_H [cytosol] + Phosphate_HO4P [cytosol] + L Proline [cytosol] | several | - | proV2 and proW3 and proX | -
PTRCabc: putrescine transport via ABC system | ATP_C10H12N5O13P3 [cytosol] + H2O_H2O [cytosol] + Putrescine_C4H14N2 [extra_organism] => ADP_C10H12N5O10P2 [cytosol] + H_H [cytosol] + Phosphate_HO4P [cytosol] + Putrescine_C4H14N2 [cytosol] | several | 3.6.3.31 | (YP2713 and potB2 and potC2 and potD and potI and potH and potG) or (YP2713 and potB2 and potC2 and potF and potI and potH and potG) | -
RIBabc: D ribose transport via ABC system | ATP_C10H12N5O13P3 [cytosol] + H2O_H2O [cytosol] + D Ribose [extra_organism] => ADP_C10H12N5O10P2 [cytosol] + H_H [cytosol] + Phosphate_HO4P [cytosol] + D Ribose [cytosol] | several | 3.6.3.17 | (rbsD1 and YP1133 and YP1134 and YP1132 and YP2315 and YP2316 and YP2314 and YP3327 and YP3325 and YP3326 and YP3482 and YP3484 and YP3483 and YP3557 and YP3556 and YP3555) or (rbsD1 and YP1133 and YP1134 and YP1132 and YP2315 and YP2316 and YP2314 and YP3327 and YP3325 and YP3326 and YP3482 and YP3484 and rbsD1 and YP3557 and YP3556 and YP3555) or (rbsD1 and YP1133 and YP1134 and YP1132 and YP2315 and YP2316 and YP2314 and YP3327 and YP3325 and rbsD1 and YP3482 and YP3484 and YP3483 and YP3557 and YP3556 and YP3555) or (rbsD1 and YP1133 and YP1134 and YP1132 and YP2315 and YP2316 and YP2314 and YP3327 and YP3325 and rbsD1 and YP3482 and YP3484 and rbsD1 and YP3557 and YP3556 and YP3555) or (rbsD1 and YP1133 and YP1134 and YP1132 and YP2315 and YP2316 and rbsD1 and YP3327 and YP3325 and YP3326 and YP3482 and YP3484 and YP3483 and YP3557 and YP3556 and YP3555) or (rbsD1 and YP1133 and YP1134 and YP1132 and YP2315 and YP2316 and rbsD1 and YP3327 and YP3325 and YP3326 and YP3482 and YP3484 and rbsD1 and YP3557 and YP3556 and YP3555) or (rbsD1 and YP1133 and YP1134 and YP1132 and YP2315 and YP2316 and rbsD1 and YP3327 and YP3325 and rbsD1 and YP3482 and YP3484 and YP3483 and YP3557 and YP3556 and YP3555) or (rbsD1 and YP1133 and YP1134 and YP1132 and YP2315 and YP2316 and rbsD1 and YP3327 and YP3325 and rbsD1 and YP3482 and YP3484 and rbsD1 and YP3557 and YP3556 and YP3555) or (rbsD1 and YP1133 and YP1134 and rbsD1 and YP2315 and YP2316 and YP2314 and YP3327 and YP3325 and YP3326 and YP3482 and YP3484 and YP3483 and YP3557 and YP3556 and YP3555) or (rbsD1 and YP1133 and YP1134 and rbsD1 and YP2315 and YP2316 and YP2314 and YP3327 and YP3325 and YP3326 and YP3482 and YP3484 and rbsD1 and YP3557 and YP3556 and YP3555) or (rbsD1 and YP1133 and YP1134 and rbsD1 and YP2315 and YP2316 and YP2314 and YP3327 and YP3325 and rbsD1 and YP3482 and YP3484 and YP3483 and YP3557 and YP3556 and YP3555) or (rbsD1 and YP1133 and YP1134 and rbsD1 and YP2315 and YP2316 and YP2314 and YP3327 and YP3325 and rbsD1 and YP3482 and YP3484 and rbsD1 and YP3557 and YP3556 and YP3555) or (rbsD1 and YP1133 and YP1134 and rbsD1 and YP2315 and YP2316 and rbsD1 and YP3327 and YP3325 and YP3326 and YP3482 and YP3484 and YP3483 and YP3557 and YP3556 and YP3555) or (rbsD1 and YP1133 and YP1134 and rbsD1 and YP2315 and YP2316 and rbsD1 and YP3327 and YP3325 and YP3326 and YP3482 and YP3484 and rbsD1 and YP3557 and YP3556 and YP3555) or (rbsD1 and YP1133 and YP1134 and rbsD1 and YP2315 and YP2316 and rbsD1 and YP3327 and YP3325 and rbsD1 and YP3482 and YP3484 and YP3483 and YP3557 and YP3556 and YP3555) or (rbsD1 and YP1133 and YP1134 and rbsD1 and YP2315 and YP2316 and rbsD1 and YP3327 and YP3325 and rbsD1 and YP3482 and YP3484 and rbsD1 and YP3557 and YP3556 and YP3555) | -
SPMDabc: spermidine transport via ABC system | ATP_C10H12N5O13P3 [cytosol] + H2O_H2O [cytosol] + Spermidine_C7H22N3 [extra_organism] => ADP_C10H12N5O10P2 [cytosol] + H_H [cytosol] + Phosphate_HO4P [cytosol] + Spermidine_C7H22N3 [cytosol] | several | 3.6.3.31 | YP2713 and potB2 and potC2 and potD | -
SSUA: Nitrate transport via ABC system | ATP_C10H12N5O13P3 [cytosol] + H2O_H2O [cytosol] + Nitrate_NO3 [extra_organism] => ADP_C10H12N5O10P2 [cytosol] + H_H [cytosol] + Nitrate_NO3 [cytosol] + Phosphate_HO4P [cytosol] | several | - | (tauB and tauA and tauC1 and tauC2 and tauA2) or (tauB and tauA and tauB2 and tauC2 and tauA2) | -
SULabc: sulfate transport via ABC system | ATP_C10H12N5O13P3 [cytosol] + H2O_H2O [cytosol] + Sulfate_O4S [extra_organism] => ADP_C10H12N5O10P2 [cytosol] + H_H [cytosol] + Phosphate_HO4P [cytosol] + Sulfate_O4S [cytosol] | several | 3.6.3.25 | (cysA and cysP and cysT and cysW) or (cysA and sbp and cysT and cysW) | -
TAURabc: taurine transport via ABC system | ATP_C10H12N5O13P3 [cytosol] + H2O_H2O [cytosol] + Taurine_C2H7NO3S [extra_organism] => ADP_C10H12N5O10P2 [cytosol] + H_H [cytosol] + Phosphate_HO4P [cytosol] + Taurine_C2H7NO3S [cytosol] | several | 3.6.3.36 | (YP0181 and YP0183 and YP0182 and YP2072 and YP2073) or (YP0181 and YP0183 and YP2071 and YP2072 and YP2073) | -
THMabc: thiamine transport via ABC system | ATP_C10H12N5O13P3 [cytosol] + H2O_H2O [cytosol] + Thiamin_C12H17N4OS [extra_organism] => ADP_C10H12N5O10P2 [cytosol] + H_H [cytosol] + Phosphate_HO4P [cytosol] + Thiamin_C12H17N4OS [cytosol] | several | - | tbpA and thiP and thiQ | -
TREpts: trehalose transport via PEP:Pyr PTS | Phosphoenolpyruvate_C3H2O6P [cytosol] + Trehalose_C12H22O11 [extra_organism] => Pyruvate_C3H3O3 [cytosol] + alpha alpha Trehalose 6 phosphate [cytosol] | several | 2.7.1.69 | ptsH and ptsI and treB | -
TSULabc: thiosulfate transport via ABC system | ATP_C10H12N5O13P3 [cytosol] + H2O_H2O [cytosol] + Thiosulfate_O3S2 [extra_organism] => ADP_C10H12N5O10P2 [cytosol] + H_H [cytosol] + Phosphate_HO4P [cytosol] + Thiosulfate_O3S2 [cytosol] | several | 3.6.3.25 | (cysA and cysP and cysT and cysW) or (cysA and sbp and cysT and cysW) | -
VALabc: L valine transport via ABC system | ATP_C10H12N5O13P3 [cytosol] + H2O_H2O [cytosol] + L Valine [extra_organism] => ADP_C10H12N5O10P2 [cytosol] + H_H [cytosol] + Phosphate_HO4P [cytosol] + L Valine [cytosol] | several | - | (livF and livG and livH and livK2 and livM and livK1 and livM2 and livG1 and livF1) or (livF and livG and livH and livK2 and livM1 and livK1 and livM2 and livG1 and livF1) | -
XYLabc: D xylose transport via ABC system | ATP_C10H12N5O13P3 [cytosol] + H2O_H2O [cytosol] + D Xylose [extra_organism] => ADP_C10H12N5O10P2 [cytosol] + H_H [cytosol] + Phosphate_HO4P [cytosol] + D Xylose [cytosol] | several | - | araH12 and mglA7 and xylF | -
YPO045x2: cation transporting P type ATPase (isomaltose) | ATP_C10H12N5O13P3 [cytosol] + H2O_H2O [cytosol] + Isomaltose_C12H22O11 [extra_organism] => ADP_C10H12N5O10P2 [cytosol] + Isomaltose_C12H22O11 [cytosol] + Phosphate_HO4P [cytosol] | several | - | mgtA | -
YPO045x3: isomaltose transport via ABC system | ATP_C10H12N5O13P3 [cytosol] + H2O_H2O [cytosol] + Isomaltose_C12H22O11 [extra_organism] => ADP_C10H12N5O10P2 [cytosol] + H_H [cytosol] + Isomaltose_C12H22O11 [cytosol] + Phosphate_HO4P [cytosol] | several | - | mgtA | -
YPO0835: N acetyl galactosamine transport via PEP:Pyr PTS | N Acetyl galactosamine [extra_organism] + Phosphoenolpyruvate_C3H2O6P [cytosol] => N acetyl galactosamine 6 phosphate [cytosol] + Pyruvate_C3H3O3 [cytosol] | several | - | YP3531 and YP3532 and manX2 and ptsO and ptsP | -